Relations of Homo sapiens LPL in PathBank, through Pathway Commons
The pairs below are inferred automatically from reactions and complexes. Any citations are for those, not for the pair itself.

LPL catalyses a step that precedes the step catalysed by DGKA [PMID 1969408].